MNXR100702: HMR 8776

Reaction: 3-hydroxypyruvate [side 1] = 3-hydroxypyruvate [side 2]
Mass and charge balanced. Transport between compartments.
Compounds:
- 3-hydroxypyruvate (MNXM392; chebi:17180), C3H3O4, charge -1, SMILES O=C([O-])C(=O)CO

The same reaction in each source database:
- BiGG HMR_8776 (HMR 8776): Hydroxypyruvate [mitochondrion] = Hydroxypyruvate [cytosol]
- BiGG HPYRtp (Hydroxypyruate transport, peroxisomal): Hydroxypyruvate [peroxisome] = Hydroxypyruvate [cytosol]
- ModelSEED rxn33611 (TR_met1010_c_v): Hydroxypyruvate [inside] = Hydroxypyruvate [outside]
- VMH HMR_8776: 3-hydroxypyruvate [cytosol] => 3-hydroxypyruvate [mitochondrion]
- VMH HPYRtp: 3-hydroxypyruvate [cytosol] => 3-hydroxypyruvate [peroxisome]
